2810459M11Rik (MGI:MGI:1920042)
Organism: Mus musculus
Type: Gene Ontology causal activity model

Annotated activities:
- 2810459M11Rik has no recorded biological process [no data found: GO_REF:0000015]
- 2810459M11Rik has protein binding; input Bmyc [physical interaction: PMID 11591653]
Other statements:
- 2810459M11Rik has no recorded location [no data found: GO_REF:0000015]